Subunit: VIPR2
Organism: Homo sapiens

Complexes listed under this subunit:
1. VIPR2 x3 [PDB; PDB:2x57]